TMEM88: pathway-derived functional interactions
Reactome functional interaction network. Organism: Homo sapiens.

- TMEM88 is acted on by [expression control] ZBTB33.